Left side:
- D-gluconate (inside): CHEBI:18391; formula C6H11O7, charge -1; SMILES O=C([O-])[C@H](O)[C@@H](O)[C@H](O)[C@H](O)CO
- H(+) [hydron] (inside): CHEBI:15378; formula H, charge 1; SMILES [H+]
Right side:
- D-gluconate (outside): CHEBI:18391; formula C6H11O7, charge -1; SMILES O=C([O-])[C@H](O)[C@@H](O)[C@H](O)[C@H](O)CO
- H(+) [hydron] (outside): CHEBI:15378; formula H, charge 1; SMILES [H+]
Reaction SMILES (left to right): O=C([O-])[C@H](O)[C@@H](O)[C@H](O)[C@H](O)CO.[H+]>>O=C([O-])[C@H](O)[C@@H](O)[C@H](O)[C@H](O)CO.[H+]
Status: approved, transport across a membrane, chemically balanced.

Enzymes curated in Swiss-Prot (1 proteins, 1 organisms):
- Escherichia coli (strain K12): idnT, Gnt-II system L-idonate transporter (P39344; curator inference; PMID:4585187, PMID:9119199)

Literature: PMID:9658018

These participants make up RHEA:28831: D-gluconate(in) + H(+)(in) = D-gluconate(out) + H(+)(out)
Cross-references: EcoCyc TRANS-RXN0-209; MetaCyc TRANS-RXN0-209
